EC 3.4.22.69: SARS coronavirus main proteinase (BRENDA) (part 8 of 9)
Reaction: TSAVLQ-/-SGFRK-NH2 and SGVTFQ-/-!GKFKK the two peptides corresponding to the two self-cleavage sites of the SARS 3C-like proteinase are the two most reactive peptide substrates. The enzyme exhibits a strong preference for substrates containing Gln at P1 position and Leu at P2 position.

Protein in Severe acute respiratory syndrome coronavirus 2: i.e. SARS-CoV-2 [Chen 2020, Dong 2020, Ton 2020, Zhang 2020]; rep (P0DTD1) [Choudhury 2021]; rep (P0DTD1) (replicase polyprotein 1ab) [Cheng 2022, Kankariya 2022, Gorai 2022, Alici 2022, Xiong 2022, Kuo 2022, Bahun 2022, Zhang 2022, De 2022, Motiwale 2022, Swargiary 2022, Sharma 2022, Bhattacharya 2022, Wan 2021, Phong 2022, Tiyoula 2022, Mathpal 2022]; rep (P0DTD1) (i.e. replicase polyprotein 1ab) [Chiou 2022, BRENDA reference 765227]; studied in [Chen 2022, Bhargavi 2022, Abe 2022]
Substrates and products in Severe acute respiratory syndrome coronavirus 2: DABCYL-TSAVLQSGFRKME-EDANS + H2O -> DABCYL-TSAVLQ + SGFRKME-EDANS (internally quenched fluorescent peptide containing a consensus cleavage sequence, with DABCYL at the N-terminal and EDANS at the C-terminal end) [Chiou 2022]; MCA-AVLQSGFR-Lys(Dnp)-Lys-NH2 + H2O -> MCA-AVLQ + SGFR-Lys(Dnp)-Lys-NH2 [Xiong 2022]; the N-terminal cleavage site G-S of substrate is preferred over the C-terminal cleavage site Q-G [Kuo 2022]; SARS-CoV Trx/GST-tagged C145A 3CLpro mutant + 2 H2O -> Trx-10aa + C145A 3CLpro mutant + 10aa-GST (contains 2 x 10 additional amino acids for cleavage, substrate for 3CLpro processing by the wild-type 3CLpro, substrate is catalytically inactive) [Kuo 2022]; SARS-CoV-2 Trx/GST-tagged C145A 3CLpro mutant + 2 H2O -> Trx-10aa + C145A 3CLpro mutant + 10aa-GST (contains 2 x 10 additional amino acids for cleavage, substrate for 3CLpro processing by the wild-type 3CLpro, substrate is catalytically inactive) [Kuo 2022]; MCA-AVLQSGFR-Lys(Dnp)-Lys-NH2 + H2O -> ? (FRET peptide substrate) [Bahun 2022]; Dabcyl-KTSAVLQSGFRKME-EDANS + H2O -> Dabcyl-KTSAVLQ + SGFRKME-EDANS [Abe 2022]
Inhibitors (-) in Severe acute respiratory syndrome coronavirus 2: tert-butyl [1-[(2S)-1-([(2S)-4-(benzylamino)-3,4-dioxo-1-[(3S)-2-oxopyrrolidin-3-yl]butan-2-yl]amino)-3-cyclopropyl-1-oxopropan-2-yl]-2-oxo-1,2-dihydropyridin-3-yl]carbamate [Zhang 2020]; lopinavir (displays hydrogen bond interactions with residues Thr26, Thr24, and a glide score of -6.12 kcal/mol and glide energy of -51.77 kcal/mol) [Choudhury 2021]; remdesivir (displays hydrogen bond interactions with residues Gln189, Thr26, Gly143, Glu166, and a glide score of -6.97 kcal/mol and glide energy of -55.35 kcal/mol) [Choudhury 2021]; ritonavir (displays hydrogen bond interactions with residues Gly143, Asn142, Glu166, Gln189, and a glide score of -10.4 kcal/mol and glide energy of -7.3 kcal/mol) [Choudhury 2021]; (-)-epigallocatechin-3-gallate (remarkable inhibitory activity against SARS-CoV-2 3CLpro. In molecular docking, (-)-Epigallocatechin-3-gallatestrongly interacts with the substrate binding pocket of SARS-CoV-2 3CLpro, forming hydrogen bonds with catalytic residues C145 and H41) [Chiou 2022]; 1,2,3,4,6-pentagalloylglucose (remarkable inhibitory activity against SARS-CoV-2 3CLpro. In molecular docking, 1,2,3,4,6-pentagalloylglucose strongly interacts with the substrate binding pocket of SARS-CoV-2 3CLpro, forming hydrogen bonds with catalytic residues C145 and H41) [Chiou 2022]; 2,4-diacetylphloroglucinol (docking score -4.94 kcal/mol, interacts with residues GLU166, HIS164, ARG188, MET165, HIS41) [Kankariya 2022]; 10a,11-dihydro-5aH-[1]benzofuro[3,2-b][1]benzopyran binding energy -114.3 kJ/mol, in-silico ADMET study displays excellent druggability and extremely low level of toxicity of the synthesized molecules [Gorai 2022]; 2-methoxy-10a,11-dihydro-5aH-[1]benzofuro[3,2-b][1]benzopyran binding energy -96.2 kJ/mol, in-silico ADMET study displays excellent druggability and extremely low level of toxicity of the synthesized molecules [Gorai 2022]; 2-methyl-10a,11-dihydro-5aH-[1]benzofuro[3,2-b][1]benzopyran binding energy -128.8 kJ/mol, in-silico ADMET study displays excellent druggability and extremely low level of toxicity of the synthesized molecules [Gorai 2022]; (3E,5E)-3-[(3,4-dibromophenyl)methylidene]-5-[(2E)-3-(4-hydroxy-3-methoxyphenyl)prop-2-en-1-ylidene]-1-methylpiperidin-4-one binding affinity -9.5 kcal/mol, binding free energy -223.0 kcal/mol [Alici 2022]; (3E,5E)-3-[(3,4-dichlorophenyl)methylidene]-5-[(2E)-3-(4-hydroxy-3-methoxyphenyl)prop-2-en-1-ylidene]-1-methylpiperidin-4-one binding affinity -9.6 kcal/mol, binding free energy -217.1 kcal/mol [Alici 2022]
Inhibitors (-) in Severe acute respiratory syndrome coronavirus 2: (3E,5E)-3-[(3,4-difluorophenyl)methylidene]-5-[(2E)-3-(4-hydroxy-3-methoxyphenyl)prop-2-en-1-ylidene]-1-methylpiperidin-4-one binding affinity -9.6 kcal/mol, binding free energy -197.9 kcal/mol [Alici 2022]; (3E,5E)-3-[(3,4-dihydroxyhenyl)methylidene]-5-[(2E)-3-(4-hydroxy-3-methoxyphenyl)prop-2-en-1-ylidene]-1-methylpiperidin-4-one binding free energy -228.5 [Alici 2022]; (3E,5E)-3-[(4-fluorophenyl)methylidene]-5-[(2E)-3-(4-hydroxy-3-methoxyphenyl)prop-2-en-1-ylidene]-1-methylpiperidin-4-one binding affinity -9.5 kcal/mol, binding free energy -194.1 kcal/mol [Alici 2022]; curcumin derivatives with reliable ADME profile and high molecular binding potency as inhibitors of PLpro. High-affinity ligand-PLpro protein complexes involve residues Lys157, Glu161, Asp164, Arg166, Glu167, Met208, Pro247, Pro248, Tyr264, Tyr273 and Asp302 residues of PLpro [Alici 2022]; remdesivir binding affinity -8.8 kcal/mol, binding free energy -241.4 kcal/mol [Alici 2022]; 2-[3-[(2Z)-3-(2H-1,3-benzodioxol-5-yl)prop-2-enoyl]-3-hydroxy-2-oxo-2,3-dihydro-1H-indol-1-yl]acetamide [Xiong 2022]; 2-[4-(chloroacetyl)-2-oxo-1,2,5,6-tetrahydropyridin-3-yl]-N-(3-chlorophenyl)acetamide [Xiong 2022]; 5-bromo-2-[(2Z)-2-[5-cyano-1-(3-hydroxypropyl)-4-methyl-2,6-dioxo-1,6-dihydropyridin-3(2H)-ylidene]hydrazinyl]benzoic acid [Xiong 2022]; curcumin (forms hydrogen bonds with 3CLpro residues Gln192 and Arg188) [Bahun 2022]; ellagic acid (occupies a binding mode at the active site of 3CLpro, with hydrogen bonds with residues Cys44, Asn142, His164 and Gln189, and it forms hydrophobic interactions with residues Asn142, Cys145, Met165 and Met166, and pi-pi stacking with His41) [Bahun 2022]; epigallocatechin gallate (displays hydrophobic interactions with 3CLpro residues Met49, Met165 and Gln189, and hydrogen bonds with residues Asp187 and Glu166) [Bahun 2022]; quercetin [Bahun 2022]; resveratrol (shows labile interactions) [Bahun 2022]; benzyl [(2R)-4-[(5,8-dihydronaphthalene-1-carbonyl)amino]-3,4-dioxo-1-[(3S)-2-oxopyrrolidin-3-yl]butan-2-yl]carbamate compound can effectively occupy both the main protease Mpro protein cavity and the PLpro protein cavity and form high frequency contacts with key amino acid residues (Mpro: His41, Cys145, Glu166, PLpro: Cys111) [Zhang 2022]; benzyl [(2S)-3-(naphthalen-1-yl)-1-oxo-1-[2-[(3S)-2-oxopyrrolidin-3-yl]acetamido]propan-2-yl]carbamate compound can effectively occupy both the main protease Mpro protein cavity and the PLpro protein cavity and form high frequency contacts with key amino acid residues (Mpro: His41, Cys145, Glu166, PLpro: Cys111) [Zhang 2022]
Inhibitors (-) in Severe acute respiratory syndrome coronavirus 2: benzyl [1-([(1S)-1-cyano-2-[(1S)-2-oxocyclopentyl]ethyl]amino)-3-(naphthalen-1-yl)-1-oxopropan-2-yl]carbamate compound can effectively occupy both the main protease Mpro protein cavity and the PLpro protein cavity and form high frequency contacts with key amino acid residues (Mpro: His41, Cys145, Glu166, PLpro: Cys111) [Zhang 2022]; tafenoquine (8-aminoquinoline antimalarial drug, directly inhibits SARS-CoV-2 Mpro in vitro. Tafenoquine binding reduces the helical content but also induces local conformational changes in SARS-CoV-2 Mpro, resulting in resistance to trypsin digestion. Tafenoquine inhibits SARS-CoV-2 production in a cell culture system) [Chen 2022]; (8E,11E,14E)-eicosa-8,11,14-trienoic acid methylester (high binding energy of -129.673 kcal/mol) [Bhargavi 2022]; (4Z)-4-[[4-(dimethylamino)phenyl]methylidene]-1,3-diphenyl-4,5-dihydro-1H-pyrazol-5-one binding free energy -98.76 kJ/mol, compound shows favorable pharmacokinetic and drug-like properties [Motiwale 2022]; 4-[[(4Z)-1-(3-chlorophenyl)-5-oxo-3-phenyl-4,5-dihydro-1H-pyrazol-4-ylidene]methyl]benzoic acid binding free energy-160.63 kJ/mol, compound shows favorable pharmacokinetic and drug-like properties [Motiwale 2022]; 4-[[(4Z)-1-(4-chlorophenyl)-5-oxo-3-phenyl-4,5-dihydro-1H-pyrazol-4-ylidene]methyl]benzoic acid binding free energy-159.59 kJ/mol, compound shows favorable pharmacokinetic and drug-like properties [Motiwale 2022]; 4-[[(4Z)-5-oxo-1,3-diphenyl-4,5-dihydro-1H-pyrazol-4-ylidene]methyl]benzoic acid binding free energy -178.83 kJ/mol, compound shows favorable pharmacokinetic and drug-like properties [Motiwale 2022]; 5-amino-1-[2-(1-benzothiophen-2-yl)-2-oxoethyl]-2,3-dihydro-1H-indole-2,3-dione binding free energy -169.15 kJ/mol, compound shows favorable pharmacokinetic and drug-like properties [Motiwale 2022]; molecular docking approach in conjugation with molecular dynamics simulations to find potential inhibitors of Mpro. N-substituted isatin derivatives and pyrazolone compounds can be used as a potent inhibitor and may possess an anti-viral activity against SARS-CoV-2 [Motiwale 2022]; N-(4-[[(4Z)-5-oxo-1,3-diphenyl-4,5-dihydro-1H-pyrazol-4-ylidene]methyl]phenyl)acetamide binding free energy -225.01 kJ/mol, compound shows favorable pharmacokinetic and drug-like properties [Motiwale 2022]; amentoflavone binding affinity -9.4 kcal/mol, ligand induces conformational changes in the protein with decreased surface area and higher stability. Compound possess promising druglikeness properties [Swargiary 2022]
Inhibitors (-) in Severe acute respiratory syndrome coronavirus 2: gallocatechin gallate binding affinity -9.4 kcal/mol, ligand induces conformational changes in the protein with decreased surface area and higher stability. Compound possess promising druglikeness properties [Swargiary 2022]; kazinol-A good binding affinity [Swargiary 2022]; savinin good binding affinity [Swargiary 2022]; theaflavin-3,3-digallate good binding affinity [Swargiary 2022]; bisdemethoxycurcumin docking score -7.3 kcal/mol, forms hydrogen bonds with amino acid residues Lys290, Gly248, His235, Thr341, and Glu340 [Sharma 2022]; demethoxycurcumin docking score -7.02 kcal/mol, forms hydrogen bonds with residue His163 [Sharma 2022]; myricetin docking score -6.15 kcal/mol [Sharma 2022]; quercetin docking score -6.58 kcal/mol, forms hydrogen bonds with residues Asn142, Gly143, Ser144, Leu141, Cys145, His41, and Thr26 [Sharma 2022]; scutellarin docking score -7.13 kcal/mol, forms hydrogen bonds with residues Gly143 and His163 [Sharma 2022]; identification of quercetin derivatives as inhibitors based on molecular docking and dynamics simulation studies [Bhattacharya 2022]; quercetin-3-neohesperidoside-7-rhamnoside (binding affinity -8.8 kcal/mol, aditionally binds to viral protease PLpro) [Bhattacharya 2022]; quercetin-3-[rhamnosyl-(1->2)-alpha-L-arabinopyranoside] (binding affinity -8.8 kcal/mol, aditionally binds to viral protease PLpro) [Bhattacharya 2022]; remdesivir (binding affinity -6.4 kcal/mol, aditionally binds to viral protease PLpro) [Bhattacharya 2022]; 2-(1H-benzotriazol-1-yl)-N-[4-(1H-imidazol-4-yl)phenyl]-N-[(thiophen-3-yl)methyl]acetamide (cytopathic effect inhibition assay, EC50 value 0.0017 microM) [BRENDA reference 765227]; 2-(1H-benzotriazol-1-yl)-N-[4-(1H-pyrazol-4-yl)phenyl]-N-[(thiophen-3-yl)methyl]acetamide (cytopathic effect inhibition assay, EC50 value 0.0058 microM) [BRENDA reference 765227]; 2-(1H-benzotriazol-1-yl)-N-[4-(pyridin-3-yl)phenyl]-N-[(thiophen-3-yl)methyl]acetamide (cytopathic effect inhibition assay, EC50 value 0.012 microM) [BRENDA reference 765227]; 2-(1H-benzo[d][1,2,3]triazol-1-yl)-N-(3-chlorobenzyl)-N-[4-(2-oxo-1,2-dihydropyridin-3-yl)phenyl]acetamide (cytopathic effect inhibition assay, EC50 value 0.0088 microM) [BRENDA reference 765227]; 2-(benzotriazol-1-yl)-N-[(3-chlorophenyl)methyl]-N-[2-methoxy-4-(1H-pyrazol-4-yl)phenyl]acetamide (cytopathic effect inhibition assay, EC50 value 0.0023 microM) [BRENDA reference 765227]; 2-(benzotriazol-1-yl)-N-[(3-chlorophenyl)methyl]-N-[3-methoxy-4-(1H-pyrazol-4-yl)phenyl]acetamide (cytopathic effect inhibition assay, EC50 value 0.0029 microM) [BRENDA reference 765227]
Inhibitors (-) in Severe acute respiratory syndrome coronavirus 2: 2-(benzotriazol-1-yl)-N-[(3-chlorophenyl)methyl]-N-[4-(3-pyridyl)phenyl]acetamide (cytopathic effect inhibition assay, EC50 value 0.0076 microM) [BRENDA reference 765227]; 2-(benzotriazol-1-yl)-N-[(3-chlorophenyl)methyl]-N-[5-(1H-pyrazol-4-yl)-2-pyridyl]acetamide (cytopathic effect inhibition assay, EC50 value 0.0019 microM) [BRENDA reference 765227]; 2-(benzotriazol-1-yl)-N-[(3-chlorophenyl)methyl]-N-[6-(1H-pyrazol-4-yl)-3-pyridyl]acetamide (cytopathic effect inhibition assay, EC50 value 0.0038 microM) [BRENDA reference 765227]; ML300 (cytopathic effect inhibition assay, EC50 value 0.020 microM) [BRENDA reference 765227]; N-[4-(1H-imidazol-4-yl)phenyl]-2-(1H-benzo[d][1,2,3]triazol-1-yl)-N-(3-chlorobenzyl)acetamide (cytopathic effect inhibition assay, EC50 value 0.0005 microM) [BRENDA reference 765227]; N-[4-(1H-pyrazol-4-yl)phenyl]-2-(1H-benzo[d][1,2,3]triazol-1-yl)-N-(3-chlorobenzyl)acetamide (cytopathic effect inhibition assay, EC50 value 0.0012 microM) [BRENDA reference 765227]; 1'-[2-[4-(trifluoromethyl)phenyl]ethyl]spiro[[3,1]benzoxazine-4,4'-piperidin]-2(1H)-one interacts with allosteric site I, binding free energy -15.3 kcal/mol, shows antiviral activity [Wan 2021]; 1-[[(2R)-oxiran-2-yl]methyl]-3,5-bis[[(2S)-oxiran-2-yl]methyl]-1,3,5-triazinane-2,4,6-trione interacts with substrate-bindung site, binding free energy -20.7 kcal/mol, shows antiviral activity [Wan 2021]; 4-(2,6-dichlorobenzamido)-N-(piperidin-4-yl)-1H-pyrazole-3-carboxamide interacts with allosteric site II, binding free energy -18.4 kcal/mol, shows antiviral activity [Wan 2021]; 4-(4-ethyl-5-fluoro-2-hydroxyphenoxy)-3-fluorobenzamide interacts with substrate-bindung site, binding free energy -22.16 kcal/mol, shows antiviral activity [Wan 2021]; 4-[(1S,2R)-2-(4-benzylpiperidin-1-yl)-1-hydroxypropyl]phenol interacts with allosteric site I, binding free energy -12.8 kcal/mol, shows antiviral activity [Wan 2021]; N-[4-(3-chloro-4-fluoroanilino)-3-cyano-7-ethoxyquinolin-6-yl]-4-(dimethylamino)butanamide interacts with allosteric site I, binding free energy -19.9 kcal/mol, shows antiviral activity [Wan 2021]; deoxyneocryptotanshinone binding affinity -6.6 kcal/mol, interacts with amino acid residue Gln 110 [Phong 2022]; dihydrotanshinone binding affinity -6.8 kcal/mol, interacts with amino acid residue Gln 110 [Phong 2022]; tanshinone A binding affinity -6.7 kcal/mol, interacts with amino acid residue Gln 110 [Phong 2022]; tanshinone B binding affinity -6.8 kcal/mol [Phong 2022]
Inhibitors (-) in Severe acute respiratory syndrome coronavirus 2: tanshinone C binding affinity -7.0 kcal/mol, interacts with amino acid residue Gln 110 [Phong 2022]; 1-(4-methylpiperazin-1-yl)-2-(1H-pyrrolo[2,3-b]pyridin-3-yl)ethan-1-one (in the binding pose, the 1,4-dimethylpiperazine fragment has only pi-sulfur interaction with Met165, the pyrrolo[2,3-b] pyridine fragment of the inhibitor is in van der Waals and amino-pi interactions with Asn142, van der Waals interaction with Glu166, and has polar-pi interaction with Ser144 and cation-pi interactions with His163) [Tiyoula 2022]; N-(4-tert-butylphenyl)-N-[(1R)-2-(cyclohexylamino)-2-oxo-1-(pyridin-3-yl)ethyl]-1H-imidazole-4-carboxamide (compound shows a broad spectrum of anti-viral activities. Water molecules enter the free binding S regions and weaken protein-inhibitor fundamental interactions gradually. N142, G143, and H163 are the essential residues, which cause key protein-ligand interactions) [Tiyoula 2022]; GC376 [Abe 2022]; (R)-(6-hydroxy-2-(4-hydroxyphenyl)benzo[b]thiophen-3-yl)(4-(2-(3-methylpyrrolidin-1-yl)ethoxy)phenyl)methanone binding energy -66.7 kJ/mol [Mathpal 2022]; 2',4'-bis(benzyloxy)-3,5-dimethyl-4-hydroxy-trans-chalcone binding energy -87.9 kJ/mol [Mathpal 2022]; N-(5-benzoyl-4-phenyl-1,3-thiazol-2-yl)-2-(4-ethylsulfonylphenyl)acetamide binding energy -59.6 kJ/mol [Mathpal 2022]; raloxifene binding energy -66.1 kJ/mol [Mathpal 2022]
IC50 in Severe acute respiratory syndrome coronavirus 2: 0.0067 mM for tert-butyl [1-[(2S)-1-([(2S)-4-(benzylamino)-3,4-dioxo-1-[(3S)-2-oxopyrrolidin-3-yl]butan-2-yl]amino)-3-cyclopropyl-1-oxopropan-2-yl]-2-oxo-1,2-dihydropyridin-3-yl]carbamate (pH and temperature not specified in the publication) [Zhang 2020]; 0.0037 mM for 1,2,3,4,6-pentagalloylglucose (pH not specified in the publication, temperature not specified in the publication) [Chiou 2022]; 0.0042 mM for (-)-epigallocatechin-3-gallate (pH not specified in the publication, temperature not specified in the publication) [Chiou 2022]; 0.0085 mM for 2-[4-(chloroacetyl)-2-oxo-1,2,5,6-tetrahydropyridin-3-yl]-N-(3-chlorophenyl)acetamide (pH 7.3, temperature not specified in the publication) [Xiong 2022]; 0.0191 mM for 5-bromo-2-[(2Z)-2-[5-cyano-1-(3-hydroxypropyl)-4-methyl-2,6-dioxo-1,6-dihydropyridin-3(2H)-ylidene]hydrazinyl]benzoic acid (pH 7.3, temperature not specified in the publication) [Xiong 2022]; 0.0361 mM for 2-[3-[(2Z)-3-(2H-1,3-benzodioxol-5-yl)prop-2-enoyl]-3-hydroxy-2-oxo-2,3-dihydro-1H-indol-1-yl]acetamide (pH 7.3, temperature not specified in the publication) [Xiong 2022]; 0.0118 mM for ellagic acid (pH 7.3, 25°C) [Bahun 2022]; 0.0119 mM for curcumin (pH 7.3, 25°C) [Bahun 2022]; 0.0139 mM for epigallocatechin gallate (pH 7.3, 25°C) [Bahun 2022]; 0.0169 mM for resveratrol (pH 7.3, 25°C) [Bahun 2022]; 0.0234 mM for quercetin (pH 7.3, 25°C) [Bahun 2022]; 0.0318 mM for tafenoquine (pH 7.8, 25°C) [Chen 2022]; 0.02 mM for ML300 (pH 7.5, 25°C) [BRENDA reference 765227]; 0.063 mM for 2-(1H-benzotriazol-1-yl)-N-[4-(1H-imidazol-4-yl)phenyl]-N-[(thiophen-3-yl)methyl]acetamide (pH 7.5, 25°C) [BRENDA reference 765227]; 0.068 mM for N-[4-(1H-imidazol-4-yl)phenyl]-2-(1H-benzo[d][1,2,3]triazol-1-yl)-N-(3-chlorobenzyl)acetamide (pH 7.5, 25°C) [BRENDA reference 765227]; 0.109 mM for 2-(1H-benzotriazol-1-yl)-N-[4-(1H-pyrazol-4-yl)phenyl]-N-[(thiophen-3-yl)methyl]acetamide (pH 7.5, 25°C) [BRENDA reference 765227]; 0.171 mM for 2-(benzotriazol-1-yl)-N-[(3-chlorophenyl)methyl]-N-[5-(1H-pyrazol-4-yl)-2-pyridyl]acetamide (pH 7.5, 25°C) [BRENDA reference 765227]; 0.197 mM for 2-(benzotriazol-1-yl)-N-[(3-chlorophenyl)methyl]-N-[2-methoxy-4-(1H-pyrazol-4-yl)phenyl]acetamide (pH 7.5, 25°C) [BRENDA reference 765227]; 0.27 mM for N-[4-(1H-pyrazol-4-yl)phenyl]-2-(1H-benzo[d][1,2,3]triazol-1-yl)-N-(3-chlorobenzyl)acetamide (pH 7.5, 25°C) [BRENDA reference 765227]; 0.328 mM for 2-(benzotriazol-1-yl)-N-[(3-chlorophenyl)methyl]-N-[3-methoxy-4-(1H-pyrazol-4-yl)phenyl]acetamide (pH 7.5, 25°C) [BRENDA reference 765227]
IC50 in Severe acute respiratory syndrome coronavirus 2: 0.333 mM for 2-(benzotriazol-1-yl)-N-[(3-chlorophenyl)methyl]-N-[6-(1H-pyrazol-4-yl)-3-pyridyl]acetamide (pH 7.5, 25°C) [BRENDA reference 765227]; 0.39 mM for 2-(benzotriazol-1-yl)-N-[(3-chlorophenyl)methyl]-N-[4-(3-pyridyl)phenyl]acetamide (pH 7.5, 25°C) [BRENDA reference 765227]; 0.746 mM for 2-(1H-benzo[d][1,2,3]triazol-1-yl)-N-(3-chlorobenzyl)-N-[4-(2-oxo-1,2-dihydropyridin-3-yl)phenyl]acetamide (pH 7.5, 25°C) [BRENDA reference 765227]; 0.95 mM for 2-(1H-benzotriazol-1-yl)-N-[4-(pyridin-3-yl)phenyl]-N-[(thiophen-3-yl)methyl]acetamide (pH 7.5, 25°C) [BRENDA reference 765227]; 0.00193 mM for GC376 (wild-type, pH 7.5, 25°C) [Abe 2022]; 0.00374 mM for GC376 (mutant P108S, pH 7.5, 25°C) [Abe 2022]
KM in Severe acute respiratory syndrome coronavirus 2: 0.0787 mM for DABCYL-TSAVLQSGFRKME-EDANS (pH not specified in the publication, temperature not specified in the publication) [Chiou 2022]; 0.11 mM for Dabcyl-KTSAVLQSGFRKME-EDANS (wild-type, pH 7.5, 25°C) [Abe 2022]; 0.216 mM for Dabcyl-KTSAVLQSGFRKME-EDANS (mutant P108S, pH 7.5, 25°C) [Abe 2022]
kcat in Severe acute respiratory syndrome coronavirus 2: 5.38 s-1 for DABCYL-TSAVLQSGFRKME-EDANS (pH not specified in the publication, temperature not specified in the publication) [Chiou 2022]; 0.0012 s-1 for Dabcyl-KTSAVLQSGFRKME-EDANS (mutant P108S, pH 7.5, 25°C) [Abe 2022]; 0.0014 s-1 for Dabcyl-KTSAVLQSGFRKME-EDANS (wild-type, pH 7.5, 25°C) [Abe 2022]
kcat/KM in Severe acute respiratory syndrome coronavirus 2: 68.36 mM-1 s-1 for DABCYL-TSAVLQSGFRKME-EDANS (pH not specified in the publication, temperature not specified in the publication) [Chiou 2022]
Function in Severe acute respiratory syndrome coronavirus 2: drug target (based on the near-identical substrate specificities and high sequence identities (between SARS-CoV-2 and SARS-CoV (86%)), some of the previous progress of specific inhibitors development for the SARS-CoV enzyme can be conferred on its SARS-CoV-2 counterpart: the antivirals ledipasvir or velpatasvir, the drugs Epclusa (velpatasvir/sofosbuvir) and Harvoni (ledipasvir/sofosbuvir) can be effective) [Chen 2020]; the overall amino-acid sequence identity of SARS-CoV-2 and SARS-CoV is very high (86%). The conservation is noticeable at the polyprotein cleavage sites. All 11 3CLpro sites are highly conserved or identical, inferring that their respective proteases have very similar specificities. The 3CLpro sequence of SARS-CoV-2 has only 12 out of 306 residues different from that of SARS-CoV (identity = 96%). Conserved sequence identity is detected among all 11 SARS-CoV-2 genomes SARS-CoV-2 [Chen 2020]; drug target (important targets for design of antiviral drugs against 2019-nCoV) [Dong 2020]; drug target (the use of the deep learning platform Deep Docking in conjunction with a docking program allows rapid estimation of docking scores for 1.3 billion chemical structures into an active site of novel SARS-CoV-2 Mpro. The candidate inhibitors in the top-1000 hit list are chemically diverse, exhibit superior docking scores compared to known protease inhibitors. The structures of the identified compounds are made publicly available should facilitate efforts in rapid development of suitable drug candidates against COVID-19) [Ton 2020]; drug target (due to its essential role in processing the polyproteins that are translated from the viral RNA, the enzyme is an attractive drug target among coronaviruses. The pharmacokinetic characterization of the optimized inhibitor reveals a pronounced lung tropism and suitability for administration by the inhalative route) [Zhang 2020]; physiological function (the enzyme shows an essential role in processing the polyproteins that are translated from the viral RNA) [Zhang 2020]; metabolism (the Vmax of SARS-CoV-2 3CLpro is about 2fold higher than that of SARS-CoV 3CLpro. The proteolytic activity of SARS-CoV-2 3CLpro is slightly more efficient than that of SARS-CoV 3CLpro) [Chiou 2022]; metabolism (in full-length inactive 3CLpro with N- and C-terminal extensions as substrates for monitoring self-cleavage, the rate-limiting C-terminal self-cleavage rate of SARS-CoV-2 3CLpro is 35fold faster than that of SARS-CoV 3CLpro using Trx/GST-tagged C145A 3CLpro substrates) [Kuo 2022]
Variants in Severe acute respiratory syndrome coronavirus 2: C145A (catalytically inactive) [Kuo 2022]; P108S (patients infected with a SARS-Cov-2 sub-lineage (B.1.1.284) carrying the Pro108Ser mutation in 3CLpro tend to have a comparatively milder clinical course than patients infected with the same sub-lineage of virus not carrying the mutation. The Kcat/Km value of the 3CLpro enzyme containing Ser108 is 58% lower than that of Pro108 3CLpro. The reduced activity is associated with structural perturbation surrounding the substrate-binding region of the enzyme) [Abe 2022]
Subunits in Severe acute respiratory syndrome coronavirus 2: x * 37400, SDS-PAGE, recombinant protein [Chiou 2022]
Crystal structure in Severe acute respiratory syndrome coronavirus 2: X-ray structures of the unliganded enzyme (SARS-CoV-2 Mpro) and its complex with an alpha-ketoamide inhibitor is determined at 1.75 A resolution. The three-dimensional structure is highly similar to that of the SARS-CoV Mpro, as expected from the 96% sequence identity and provides a basis for design of improved alpha-ketoamide inhibitors [Zhang 2020]; structure of 3CLpro in complex with compound 2-[4-(chloroacetyl)-2-oxo-1,2,5,6-tetrahydropyridin-3-yl]-N-(3-chlorophenyl)acetamide. The predicted warhead of the compound binds covalently to the catalytic residue C145, and there are interactions of the compound with S1' and S2 subsites at the ligand binding pocket [Xiong 2022]; structure of SARS-CoV-2 Mpro in complex with antimalarial drug tafenoquine. Tafenoquine noncovalently binds to and reshapes the substrate-binding pocket of Mpro by altering the loop region (residues 139-144) near the catalytic Cys145, which could block the catalysis of its peptide substrates [Chen 2022]; structures of SARS-CoV-1 and SARS-CoV-2 3CLpro enzymes in complex with multiple ML300-based inhibitors. The inhibitors utilize a noncovalent mode of action and complex in a noncanonical binding mode [BRENDA reference 765227]
Cloning in Severe acute respiratory syndrome coronavirus 2: expression in Escherichia coli [Bahun 2022]
Application in Severe acute respiratory syndrome coronavirus 2: analysis development of a dual-color probe for the simultaneous detection of Mpro and PLpro by FRET in vitro and in cells. The probe produces fluorescence from both the Cy3 and Cy5 fluorophores that are cleaved by Mpro and PLpro [Cheng 2022]; analysis (FRET-based method to assess the proteolytic activity of SARS-CoV-2 3CLpro using intramolecularly quenched fluorogenic peptide substrates corresponding to the cleavage sequence of SARS-CoV-2 3CLpro) [Chiou 2022]; analysis (quantitative structure-activity relationship model, molecular docking studies and molecular dynamics simulation to identify inhibitors, the model is applied to three large databases and reports top 25 compounds from each database) [De 2022]; analysis (SARS-CoV-2-infected Vero E6 cell viability assay for detection of antiviral activity) [BRENDA reference 765227]; medicine (patients infected with a SARS-Cov-2 sub-lineage (B.1.1.284) carrying the Pro108Ser mutation in 3CLpro tend to have a comparatively milder clinical course than patients infected with the same sub-lineage of virus not carrying the mutation) [Abe 2022]
Names used in Severe acute respiratory syndrome coronavirus 2: 2019-nCoV 3C-like protease [Chen 2020]; 3cLpro [Chen 2020, Zhang 2020, Chiou 2022, BRENDA reference 765227]; SARS-CoV-2 3C-like protease [Chen 2020]; 3CL-pro [Dong 2020]; Mpro [Dong 2020, Ton 2020, Zhang 2020, Chen 2022]; nsp5 [Dong 2020]; SARS-CoV-2 main protease [Ton 2020]

References:
[Chen 2020] Chen, Y.W.; Yiu, C.B.; Wong, K.Y. Prediction of the SARS-CoV-2 (2019-nCoV) 3C-like protease (3CL pro) structure virtual screening reveals velpatasvir, ledipasvir, and other drug repurposing candidates (2020), F1000Res., 9, 129 .
[Dong 2020] Dong, S.; Sun, J.; Mao, Z.; Wang, L.; Lu, Y.L.; Li, J. A guideline for homology modeling of the proteins from newly discovered betacoronavirus, 2019 novel coronavirus (2019-nCoV) (2020), J. Med. Virol., 92, 1542-1548.
[Ton 2020] Ton, A.T.; Gentile, F.; Hsing, M.; Ban, F.; Cherkasov, A. Rapid identification of potential inhibitors of SARS-CoV-2 main protease by deep docking of 1.3 billion compounds (2020), Mol. Inform., 39, e2000028.
[Zhang 2020] Zhang, L.; Lin, D.; Sun, X.; Curth, U.; Drosten, C.; Sauerhering, L.; Becker, S.; Rox, K.; Hilgenfeld, R. Crystal structure of SARS-CoV-2 main protease provides a basis for design of improved alpha-ketoamide inhibitors (2020), Science, 368, 409-412.
[Choudhury 2021] Choudhury, M.; Dhanabalan, A.; Goswami, N. Understanding the binding mechanism for potential inhibition of SARS-CoV-2 Mpro and exploring the modes of ACE2 inhibition by hydroxychloroquine (2021), J. Cell. Biochem., 123, 347-358 .
[Cheng 2022] Cheng, Y.; Borum, R.; Clark, A.; Jin, Z.; Moore, C.; Fajtova, P.; ODonoghue, A.; Carlin, A.; Jokerst, J. A dual-color fluorescent probe allows simultaneous imaging of main and papain-like proteases of SARS-CoV-2-infected cells for accurate detection and rapid inhibitor screening (2022), Angew. Chem. Int. Ed. Engl., 61, e202113617 .
[Chiou 2022] Chiou, W.; Chen, J.; Chen, Y.; Yang, J.; Hwang, L.; Lyu, Y.; Yang, H.; Huang, C. The inhibitory effects of PGG and EGCG against the SARS-CoV-2 3C-like protease (2022), Biochem. Biophys. Res. Commun., 591, 130-136 .
[Kankariya 2022] Kankariya, R.A.; Chaudhari, A.B.; Dandi, N.D. Inhibitory efficacy of 2, 4-diacetylphloroglucinol against SARS-COV-2 proteins in silico study (2022), Biologia, 2022, 1-14 .
[Gorai 2022] Gorai, S.; Junghare, V.; Kundu, K.; Gharui, S.; Kumar, M.; Patro, B.S.; Nayak, S.K.; Hazra, S.; Mula, S. Synthesis of dihydrobenzofuro[3,2-b]chromenes as potential 3CLpro inhibitors of SARS-CoV-2 A molecular docking and molecular dynamics study (2022), ChemMedChem, 2022, e202100782 .
[Alici 2022] Alici, H.; Tahtaci, H.; Demir, K. Design and various in silico studies of the novel curcumin derivatives as potential candidates against COVID-19-associated main enzymes (2022), Comput. Biol. Chem., 98, 107657 .
[Xiong 2022] Xiong, M.; Nie, T.; Shao, Q.; Li, M.; Su, H.; Xu, Y. In silico screening-based discovery of novel covalent inhibitors of the SARS-CoV-2 3CL protease (2022), Eur. J. Med. Chem., 231, 114130 .
[Kuo 2022] Kuo, C.J.; Liang, P.H. SARS-CoV-2 3CLpro displays faster self-maturation in vitro than SARS-CoV 3CLpro due to faster C-terminal cleavage (2022), FEBS Lett., 596, 1214-1224 .
[Bahun 2022] Bahun, M.; Jukic, M.; Oblak, D.; Kranjc, L.; Bajc, G.; Butala, M.; Bozovicar, K.; Bratkovic, T.; Podlipnik, C.; Poklar Ulrih, N. Inhibition of the SARS-CoV-2 3CLpro main protease by plant polyphenols (2022), Food Chem., 373, 131594 .
[Zhang 2022] Zhang, L.C.; Zhao, H.L.; Liu, J.; He, L.; Yu, R.L.; Kang, C.M. Design of SARS-CoV-2 Mpro, PLpro dual-target inhibitors based on deep reinforcement learning and virtual screening (2022), Future Med. Chem., 14, 393-405 .
[Chen 2022] Chen, Y.; Yang, W.; Chen, H.; Huang, L.; Gao, J.; Lin, C.; Wang, Y.; Yang, C.; Liu, Y.; Hou, M.; Tsai, C.; Chou, Y.; Huang, B.; Hung, C.; Hung, Y.; Wang, W.; Su, W.; Kumar, V.; Wu, Y.; Chao, S.; Chang, C.; Chen, J.; Chiang, Y.; Cho, D.; Jeng, L.; Tsai, C. Tafenoquine and its derivatives as inhibitors for the severe acute respiratory syndrome coronavirus 2 (2022), J. Biol. Chem., 298, 101658 .
[Bhargavi 2022] Bhargavi, S.; Madhan Shankar, S.R.; Jemmy, C.H. In silico and in vitro studies on inhibitors for SARS-CoV-2 non-structural proteins with dual herbal combination of Withania somnifera with five rasayana herbs (2022), J. Biomol. Struct. Dyn., 2022, 1-16 .
[De 2022] De, P.; Bhayye, S.; Kumar, V.; Roy, K. In silico modeling for quick prediction of inhibitory activity against 3CLpro enzyme in SARS CoV diseases (2022), J. Biomol. Struct. Dyn., 40, 1010-1036 .
[Motiwale 2022] Motiwale, M.; Yadav, N.; Kumar, S.; Kushwaha, T.; Choudhir, G.; Sharma, S.; Singour, P. Finding potent inhibitors for COVID-19 main protease (Mpro) an in silico approach using SARS-CoV-3CL protease inhibitors for combating CORONA (2022), J. Biomol. Struct. Dyn., 40, 1534-1545 .
[Swargiary 2022] Swargiary, A.; Mahmud, S.; Saleh, M. Screening of phytochemicals as potent inhibitor of 3-chymotrypsin and papain-like proteases of SARS-CoV2 an in silico approach to combat COVID-19 (2022), J. Biomol. Struct. Dyn., 40, 2067-2081 .
[Sharma 2022] Sharma, A.; Goyal, S.; Yadav, A.; Kumar, P.; Gupta, L. In-silico screening of plant-derived antivirals against main protease, 3CLpro and endoribonuclease, NSP15 proteins of SARS-CoV-2 (2022), J. Biomol. Struct. Dyn., 40, 86-100 .
[Bhattacharya 2022] Bhattacharya, K.; Bordoloi, R.; Chanu, N.R.; Kalita, R.; Sahariah, B.J.; Bhattacharjee, A. In silico discovery of 3 novel quercetin derivatives against papain-like protease, spike protein, and 3C-like protease of SARS-CoV-2 (2022), J. Gen. Eng. Biotechnol., 20, 43 .
[BRENDA reference 765227] BRENDA reference 765227 
[Wan 2021] Wan, S.; Bhati, A.P.; Wade, A.D.; Alfe, D.; Coveney, PV Thermodynamic and structural insights into the repurposing of drugs that bind to SARS-CoV-2 main protease (2021), Mol. Syst. Des. Eng., 7, 123-131 .
[Phong 2022] Phong, N.V.; Trang, N.M.; Quyen, C.T.; Anh, H.L.T.; Vinh, L.B. SARS-CoV-2 main protease and papain-like protease inhibition by abietane-type diterpenes isolated from the branches of Glyptostrobus pensilis using molecular docking studies (2022), Nat. Prod. Res., 2022, 1-8 .
[Tiyoula 2022] Tiyoula, F.T.; Aryapour, H. Reconstruction of the unbinding pathways of noncovalent SARS-CoV and SARS-CoV-2 3CLpro inhibitors using unbiased molecular dynamics simulations (2022), PLoS One, 17, e0263251 .
[Abe 2022] Abe, K.; Kabe, Y.; Uchiyama, S.; Iwasaki, Y.W.; Ishizu, H.; Uwamino, Y.; Takenouchi, T.; Uno, S.; Ishii, M.; Maruno, T.; Noda, M.; Murata, M.; Hasegawa, N.; Saya, H.; Kitagawa, Y.; Fukunaga, K.; Amagai, M.; Siomi, H.; Suematsu, M.; Kosaki, K.; Kosaki, K. Pro108Ser mutation of SARS-CoV-2 3CLpro reduces the enzyme activity and ameliorates the clinical severity of COVID-19 (2022), Sci. Rep., 12, 1299 .
[Mathpal 2022] Mathpal, S.; Joshi, T.; Sharma, P.; Pande, V.; Chandra, S. Assessment of activity of chalcone compounds as inhibitors of 3-chymotrypsin like protease (3CLPro) of SARS-CoV-2 in silico study (2022), Struct. Chem., 2022, 1-17 .